MNXR148013: Acyl-CoA:1-O-alk-1-enyl-glycero-3-phosphocholine 2-O-acyltransferase

Reaction: CoA (MNXM727276) + Plasmenylcholine (MNXM730344) = Acyl-CoA (MNXM729261) + a 1-(1-alkenyl)-sn-glycero-3-phosphocholine (MNXM730074)
Not balanced or not checked.
EC numbers: 2.3.1.104 (Transferred entry: 2.3.1.25); 2.3.1.25 (plasmalogen synthase)

The same reaction in each source database:
- ModelSEED rxn06313 (Acyl-CoA:1-O-alk-1-enyl-glycero-3-phosphocholine 2-O-acyltransferase; 2-O-acyltransferase; Acyl-CoA:1-O-alk-1-enyl-glycero-3-phosphocholine; Acyl-CoA:1-alkenylglycerophosphocholine O-acyltransferase; R03109): 1-Alkenylglycerophosphocholine + Acyl-CoA = CoA + Plasmenylcholine
